Tetrahydrofolate interconversion in Flaveria pringlei

Class: One-carbon metabolism

Member: Serine hydroxymethyltransferase 1, mitochondrial, UniProt P49357, EC 2.1.2.1
  (6R)-5,10-methylene-5,6,7,8-tetrahydrofolate + glycine + H2O = (6S)-5,6,7,8-tetrahydrofolate + L-serine [RHEA:15481]
  Cofactors: pyridoxal 5'-phosphate
  Location: Mitochondrion
  Function: Catalyzes the interconversion of serine and glycine.
Member: Serine hydroxymethyltransferase 2, mitochondrial, UniProt P49358, EC 2.1.2.1
  (6R)-5,10-methylene-5,6,7,8-tetrahydrofolate + glycine + H2O = (6S)-5,6,7,8-tetrahydrofolate + L-serine [RHEA:15481]
  Cofactors: pyridoxal 5'-phosphate
  Location: Mitochondrion
